Betalaine Alkaloid Biosynthesis

ModelSEED biochemistry holds 39 reactions in this class.

Broader classes: Alkaloid Biosynthesis; Nitrogen-Containing Secondary Compound Biosynthesis; Secondary Metabolite Biosynthesis

Pathways whose reactions all fall in this class (7):
- amaranthin biosynthesis (6 reactions)
- betacyanin biosynthesis (13 reactions)
- betacyanin biosynthesis (via dopamine) (6 reactions)
- betalamic acid biosynthesis (4 reactions)
- betaxanthin biosynthesis (3 reactions)
- betaxanthin biosynthesis (via dopamine) (2 reactions)
- betaxanthin biosynthesis (via dopaxanthin) (6 reactions)